FabR - Xanthomonadales
Xanthomonadales, RegPrecise 3

Biological process: Fatty acid biosynthesis
Effector: Unsaturated acyl-CoA; Unsaturated acyl-ACP
Regulator family: TetR
Regulator type: Transcription factor
Regulation mode: repressor
Genomes: Xanthomonas campestris pv. campestris str. ATCC 33913 (3 genes); Stenotrophomonas maltophilia K279a (3 genes); Xanthomonas axonopodis pv. citri str. 306 (3 genes)
Most common sites: GATATACAACTGTATACA, TGTATACAGTTGTATATC, AATATACACATGTATACA, TGTATACATGTGTATATT, AATATACAAGTGTATACA, TGTATACACTTGTATATT

Regulated gene orthologs, most conserved first:
- desC (Flavodoxin reductases (ferredoxin-NADPH reductases) family 1): 3 of 3 genomes (XCC3879, Smlt2832, XAC3960)
- desB (Acyl-CoA delta-9-desaturase, DesB): 3 of 3 genomes (XCC3878, Smlt2831, XAC3959)
- fabR2 (Unsaturated fatty acid biosythesis repressor FabR, TetR family): 3 of 3 genomes (XCC3880, Smlt2833, XAC3961)
